Compound: Clavam-2-carboxylate
KEGG compound C17358

Properties:
  Formula: C6H7NO4
  Exact mass: 157.0375
  Mol weight: 157.1241

Pathways:
  Biosynthesis of antibiotics (map01130)

Cross-references:
  PubChem: 96023711
  ChEBI: 81027
  NIKKAJI: J92.027D
